STAM (Homo sapiens): relations recorded in Comparative Toxicogenomics Database
This database curates links between chemicals and genes. Its gene-to-gene pairs are inferred by rule, often only because both genes are linked to the same chemical, so the cited papers may not show a direct effect.

STAM has its expression controlled by FGF2 [PMID 37664457].
STAM has its state changed by AQP7 [PMID 11972053, 32406909]; AQP9 [PMID 11972053, 19341753, 32406909]; AS3MT [PMID 28537708, 32406909]; CTSL [PMID 23968587, 32406909]; GSTO1 [PMID 16930657, 32406909]; PNP [PMID 12928150, 19248796, 32406909]; SLCO1B1 [PMID 16479312, 32406909].
STAM is affected by 17beta-estradiol [PMID 14699072]; AM-251 [PMID 16500647]; Aflatoxin B2 alpha [PMID 30157460]; Arsenic [PMID 18414638]; FR900359 [PMID 37730182]; Lactic Acid [PMID 30851411]; Salinomycin [PMID 19682730]; arsenite(3-) [PMID 32406909]; benzo[a]pyrene [PMID 30157460]; benzo[a]pyrene diol epoxide I [PMID 19150397]; bisphenol A [PMID 29275510, 37567409]; caffeine [PMID 35688186]; carmustine [PMID 15980968]; cobalt dichloride [PMID 19320972, 19376846]; copper(II) sulfate [PMID 19549813]; cyclosporin A [PMID 20106945, 25562108]; doxorubicin [PMID 29803840]; ivermectin [PMID 32959892]; perfluorooctanoic acid [PMID 26879310]; phenobarbital [PMID 19159669]; temozolomide [PMID 31758290]; testosterone [PMID 33359661]; valproic acid [PMID 29154799].
STAM is in a complex with G3BP1.